EC 2.5.1.134: cystathionine beta-synthase (O-acetyl-L-serine) (BRENDA)
Synonyms: cystathionine gamma-lyase, MCCB, O-acetylserine dependent cystathionine beta-synthase, YrhB
MetaCyc pathways: L-cysteine biosynthesis VI (reverse transsulfuration)

Protein in Bacillus subtilis: mccB (O05394) (cf. EC 4.4.1.1) [Hullo 2007]
Natural substrates and products in Bacillus subtilis: L-cystathionine + acetate -> O-acetyl-L-serine + L-homocysteine [Hullo 2007]; enzyme displays both cystathionine lyase and homocysteine gamma-lyase activities in vitro [Hullo 2007]
KM in Bacillus subtilis: 3 mM for L-cystathionine (pH 7.5, 30°C) [Hullo 2007]
Function in Bacillus subtilis: physiological function (mutants inactivated for yrhB grow similarly to the wild-type strain in the presence of methionine. The yrhB and yrhA genes form an operon together with yrrT, mtnN, and yrhC) [Hullo 2007]
Names used in Bacillus subtilis: cystathionine gamma-lyase [Hullo 2007]; MCCB [Hullo 2007]; YrhB [Hullo 2007]

Protein in Bacillus subtilis 168: mccB (O05394) (cf. EC 4.4.1.1) [Hullo 2007]
Natural substrates and products in Bacillus subtilis 168: L-cystathionine + acetate -> O-acetyl-L-serine + L-homocysteine [Hullo 2007]; enzyme displays both cystathionine lyase and homocysteine gamma-lyase activities in vitro [Hullo 2007]

Protein in Helicobacter pylori: studied in [Shen 2010]
Function in Helicobacter pylori: physiological function (disruption of the mccB gene does not affect expression of the downstream gene luxS encoding S-ribosylhomocysteine lyase. MccB mutants remain motile) [Shen 2010]

References:
[Hullo 2007] Hullo, M.F.; Auger, S.; Soutourina, O.; Barzu, O.; Yvon, M.; Danchin, A.; Martin-Verstraete, I. Conversion of methionine to cysteine in Bacillus subtilis and its regulation (2007), J. Bacteriol., 189, 187-197.
[Shen 2010] Shen, F.; Hobley, L.; Doherty, N.; Loh, J.T.; Cover, T.L.; Sockett, R.E.; Hardie, K.R.; Atherton, J.C. In Helicobacter pylori auto-inducer-2, but not LuxS/MccAB catalysed reverse transsulphuration, regulates motility through modulation of flagellar gene transcription (2010), BMC Microbiol., 10, 210.